Protoheme biosynthesis in Protochlamydia amoebophila (strain UWE25)

Class: Porphyrin-containing compound metabolism

Sub-pathway: protoheme from protoporphyrin-IX
Step 1 of 1: Ferrochelatase, gene hemH (pc1557), UniProt Q6MAW8, EC 4.98.1.1
  heme b + 2 H(+) = protoporphyrin IX + Fe(2+) [RHEA:22584]
  Location: Cytoplasm
  Evidence for the pathway: by sequence model
